Organism: Bacillus subtilis 168
Source: SubtiWiki functional category

Genes and their functions:
- abrB (BSU_00370): regulation of gene expression during the transition from growth to stationary phase
- adeR (BSU_31920): control of ald expression
- ahpF (BSU_40100): resistance against peroxide stress
- aroA (BSU_29750): biosynthesis of aromatic amino acids
- asd (BSU_16750): biosynthesis of threonine, lysine, dipicolic acid, peptidoglycan
- chdC (BSU_37670): biosynthesis of heme
- citZ (BSU_29140): TCA cycle
- codY (BSU_16170): regulation of a large regulon in response to branched-chain amino acid limitation
- cotB (BSU_36050): resistance of the spore
- cotG (BSU_36070): control of spore permeability, resistance of the spore
- crh (BSU_34740): control of carbon flux
- degS (BSU_35500): regulation of degradative enzyme and genetic competence
- dhbC (BSU_31990): biosynthesis of the siderophore bacillibactin
- dhbF (BSU_31960): biosynthesis of the siderophore bacillibactin
- eno (BSU_33900): enzyme in glycolysis/ gluconeogenesis
- frlP (BSU_32550): uptake of sugar amines
- fusA (BSU_01120): translation
- gerR (BSU_15090): spore coat formation and resistance of spores to lysozyme
- glmM (BSU_01770): cell wall synthesis, control of c-di-AMP synthesis
- groES (BSU_06020): protein folding and re-folding
- gyrB (BSU_00060): DNA supercoiling, control of replication initiation, resolution of head-on DNA replication-Transcription conflicts
- ilvC (BSU_28290): biosynthesis of branched-chain amino acids and coenzyme A
- licB (BSU_38590): lichenan uptake and phosphorylation, control of LicR activity
- manP (BSU_12010): mannose uptake and phosphorylation, control of manR activity
- mdh (BSU_29120): TCA cycle
- metS (BSU_00380): translation
- mtlA (BSU_03981): mannitol uptake and phosphorylation, control of mtlR activity
- murQ (BSU_01700): cell wall turnover
- ndk (BSU_22730): maintainance of an equilibrium between the concentrations of different nucleoside triphosphates
- pdhB (BSU_14590): links glycolysis and TCA cycle
- pgk (BSU_33930): enzyme in glycolysis/ gluconeogenesis
- pgm (BSU_33910): enzyme in glycolysis / gluconeogenesis
- pnbA (BSU_34390): lipid degradation
- ptsH (BSU_13900): PTS-dependent sugar transport and carbon catabolite repression
- ptsI (BSU_13910): PTS-dependent sugar transport
- pupG (BSU_23490): purine salvage and interconversion
- pyk (BSU_29180): catabolic enzyme in glycolysis, control of DNA replication
- pyrB (BSU_15490): pyrimidine biosynthesis
- recA (BSU_16940): DNA repair/ recombination
- rocF (BSU_40320): arginine utilization
- rpsA (BSU_22880): translation
- rpsJ (BSU_01150): translation
- rsbRC (BSU_19450): control of SigB activity
- rsbS (BSU_04680): control of sigB activity
- rsbV (BSU_04710): control of SigB activity
- spoIIAA (BSU_23470): control of sigF activity
- spoVG (BSU_00490): cell division, control of sporulation initiation
- srfAA (BSU_03480): antibiotic synthesis, biocontrol of fungal growth
- srfAB (BSU_03490): antibiotic synthesis
- srfAC (BSU_03510): antibiotic synthesis
- sspA (BSU_29570): protection of spore DNA
- sspB (BSU_09750): protection of spore DNA
- sucC (BSU_16090): TCA cycle
- tagE (BSU_35730): biosynthesis of teichoic acid
- thiC (BSU_08790): biosynthesis of thiamine
- tpi (BSU_33920): enzyme in glycolysis/ gluconeogenesis
- trmK (BSU_25180): tRNA modification
- tsf (BSU_16500): translation
- ycnE (BSU_03870): unknown
- yerA (BSU_06560): utilization of N6-methyladenosine
- yezB (BSU_07180): possible stressosome protein
- yfjC (BSU_08150): unknown
- yfkK (BSU_07870): unknown
- yjbK (BSU_11580): unknown
- ypoC (BSU_22330): unknown
- yqbO (BSU_26030): unknown
- ytnP (BSU_29890): defense against competing bacteria
- ywjH (BSU_37110): pentose phosphate pathway
- ywrJ (BSU_36040): unknown

The category is: Phosphorylation on a Ser residue

Parent categories: Groups of genes > Phosphoproteins
